Relations of Homo sapiens RAD23BP1 in Comparative Toxicogenomics Database, through Pathway Commons

RAD23BP1 is affected by cadmium dichloride [PMID 26472689].